Pathway Analysis of Liver Metabolism under Stressed Condition
Pathway Analysis of Liver Metabolism under Stressed Condition. Mehmet Ali Orman, et al. J Theor Biol. ;272(1):131-140. PMC3038651, F3

Lactate enters P4 and P7 to produce glucose or to go into PPP. Similarly, glutamine is also used for glucose production (P470), aspartate (P358) or PPP (P12565). P43 shows the conversion of aspartate to urea. There are also pathways where conversion of lactate to cysteine and alanine (P41); and glutamine to glutamate (P21) take place. P2 includes arginine uptake, formation and secretion of ornithine and urea. P27933 are related to ketone bodies where conversion between acetoacetate and B-OH-butyrate by B-OH-butyrate dehydrogenise is seen. Note that external metabolites are given in bold boxes.

Text mining of the figure suggests these Homo sapiens genes: AIMP1
